Type: complex
Organism: Homo sapiens

Curated causal relations that act on it:
PAMPs (stimulus) up-regulates the activity of [this complex] (indirect).
  Evidence (PMID 16037825): Among these sensors, members of the evolutionary conserved NLRs, together with AIM2 and pyrin, can assemble into a multimeric protein complex that is called the inflammasome (see poster).  An inflammasome assembles in response to a diverse range of pathogen-associated or danger-associated molecular patterns (PAMPs or DAMPs). The inflammasome platform leads to activation of caspase-1 through proximity-induced self-cleavage

EIF2AK2 (Interferon-induced, double-stranded RNA-activated protein kinase) up-regulates the activity of [this complex] by binding.
  Evidence (PMID 22801494; Homo sapiens, HEK-293 cell): Here we identify a role for double-stranded RNA-dependent protein kinase (PKR, also known as EIF2AK2) in inflammasome activation. PKR physically interacts with several inflammasome components, including NOD-like receptor (NLR) family pyrin domain-containing 3 (NLRP3), NLRP1, NLR family CARD domain-containing protein 4 (NLRC4), absent in melanoma 2 (AIM2), and broadly regulates inflammasome activation.

CASP1 (Caspase-1) is a component of [this complex].
  Evidence (PMID 30288079): Canonical inflammasomes form activation platforms for caspase-1. Their assembly depends on some dedicated cytosolic PRRs from the nucleotide-binding domain leucin-rich repeat (NLR) family including NLR and pyrin domain containing receptor 1 (NLRP1), NLRP3, and NLR and caspase recruitment domain containing receptor 4 (NLRC4); the AIM2-like receptors (ALR) family including absent in melanoma 2 (AIM2); or the tripartite motif (TRIM) family including pyrin.

NAIP (Baculoviral IAP repeat-containing protein 1) is a component of [this complex].
  Evidence (PMID 30288079): Canonical inflammasomes form activation platforms for caspase-1. Their assembly depends on some dedicated cytosolic PRRs from the nucleotide-binding domain leucin-rich repeat (NLR) family including NLR and pyrin domain containing receptor 1 (NLRP1), NLRP3, and NLR and caspase recruitment domain containing receptor 4 (NLRC4); the AIM2-like receptors (ALR) family including absent in melanoma 2 (AIM2); or the tripartite motif (TRIM) family including pyrin.

NLRC4 (NLR family CARD domain-containing protein 4) is a component of [this complex].
  Evidence (PMID 30288079): Canonical inflammasomes form activation platforms for caspase-1. Their assembly depends on some dedicated cytosolic PRRs from the nucleotide-binding domain leucin-rich repeat (NLR) family including NLR and pyrin domain containing receptor 1 (NLRP1), NLRP3, and NLR and caspase recruitment domain containing receptor 4 (NLRC4); the AIM2-like receptors (ALR) family including absent in melanoma 2 (AIM2); or the tripartite motif (TRIM) family including pyrin.

PYCARD (Apoptosis-associated speck-like protein containing a CARD) is a component of [this complex].
  Evidence (PMID 30288079): Canonical inflammasomes form activation platforms for caspase-1. Their assembly depends on some dedicated cytosolic PRRs from the nucleotide-binding domain leucin-rich repeat (NLR) family including NLR and pyrin domain containing receptor 1 (NLRP1), NLRP3, and NLR and caspase recruitment domain containing receptor 4 (NLRC4); the AIM2-like receptors (ALR) family including absent in melanoma 2 (AIM2); or the tripartite motif (TRIM) family including pyrin.

Regulated entity: NLRC4 inflammasome
Identifier: SIGNOR-C223
Members: CASP1, NAIP, NLRC4, PYCARD